Organism: Rattus norvegicus
Source: PhosphoSitePlus regulatory sites

Modified sites with a known effect (4):
- S50 phosphorylation: KQINKRAsGQAFELI | domain Stathmin | function: molecular association, regulation | process: cytoskeletal reorganization | protein binding: TUBA1A (induced); TUBB (induced) | PMID 15825189; 9525956
- S62 phosphorylation: ELILKPPsPISEAPR | domain Stathmin | process: cytoskeletal reorganization | PMID 9525956
- S73 phosphorylation: EAPRTLAsPKKKDLS | domain Stathmin | process: cytoskeletal reorganization | PMID 9525956
- S97 phosphorylation: AAEGRRKsQEAQVLK | domain Stathmin | function: molecular association, regulation; activity, inhibited | process: cytoskeletal reorganization | protein binding: TUBA1A (disrupted); TUBB (disrupted) | PMID 15825189; 9525956

Protein: Stmn2 (stathmin 2)
Protein type: Cytoskeletal
UniProt: P21818
